Wnt/Beta-Catenin Signaling Acts at Multiple Developmental Stages to Promote Mammalian Cardiogenesis
Wnt/β-Catenin Signaling Acts at Multiple Developmental Stages to Promote Mammalian Cardiogenesis. Chulan Kwon, et al. Cell Cycle. ;7(24):3815-3818. PMC2727475, F1

Canonical Wnt signaling is initiated when Wnts bind to their cognate receptor complex of the transmembrane proteins Frizzled and Lrp. This interaction activates the cytoplasmic protein Dishevelled, which stabilizes β-catenin by inhibiting the kinase activity of the destruction complex of adenomatous polyposis coli (APC), Axin, and glycogen synthase kinase-3β (GSK3β). Unphosphorylated β-catenin on its N-terminus translocates into the nucleus, where it interacts with the TCF/lymphoid enhancer factor (LEF) transcription factors to activate Wnt target genes. In the absence of Wnt, the destruction complex phosphorylates β-catenin, targeting it for degradation.

Text mining of the figure suggests these Homo sapiens genes: AXIN2, GSK3B, WNT4, WNT7B, WNT3, WNT10B, WNT10A, WNT9B, WNT2, AXIN1, WNT7A, WNT5A, WNT8A, WNT2B, WNT1, WNT16, WNT5B, WNT8B, APC, WNT6, WNT11, WNT3A, WNT9A
